MNXR175882: RXN-10994.c

Reaction: adenosine 3',5'-bisphosphate + CPLX-7944 = VC0771-MONOMER + CoA
Not balanced or not checked.

The same reaction in each source database:
- ModelSEED rxn21293 (RXN-10994.c): CoA + VC0771-MONOMER = Adenosine 3-5-bisphosphate + CPLX-7944
